Rohmer’s synthesis of ME from 3-methylfuran-2(5H)-one or citraconic anhydride
Synthetic Routes to Methylerythritol Phosphate Pathway Intermediates and Downstream Isoprenoids. Sarah K Jarchow-Choy, et al. Curr Org Chem. 2014 Apr;18(8):1050-1072. PMC4082188, F10
